Pathway: L-lysine biosynthesis via DAP pathway
Organism: Lactococcus lactis subsp. cremoris (strain MG1363)

Class: Amino-acid biosynthesis

Sub-pathway: (S)-tetrahydrodipicolinate from L-aspartate
Step 3 of 4: 4-hydroxy-tetrahydrodipicolinate synthase, gene dapA (llmg_0874), UniProt A2RJL6, EC 4.3.3.7
  L-aspartate 4-semialdehyde + pyruvate = (2S,4S)-4-hydroxy-2,3,4,5-tetrahydrodipicolinate + H2O + H(+) [RHEA:34171]
  Location: Cytoplasm
  Evidence for the pathway: by sequence model
Step 4 of 4: 4-hydroxy-tetrahydrodipicolinate reductase, gene dapB (llmg_0940), UniProt A2RJS9, EC 1.17.1.8
  (S)-2,3,4,5-tetrahydrodipicolinate + NAD(+) + H2O = (2S,4S)-4-hydroxy-2,3,4,5-tetrahydrodipicolinate + NADH + H(+) [RHEA:35323]
  (S)-2,3,4,5-tetrahydrodipicolinate + NADP(+) + H2O = (2S,4S)-4-hydroxy-2,3,4,5-tetrahydrodipicolinate + NADPH + H(+) [RHEA:35331]
  Location: Cytoplasm
  Evidence for the pathway: by sequence model

Sub-pathway: LL-2,6-diaminopimelate from (S)-tetrahydrodipicolinate (acetylase route)
Step 1 of 3: 2,3,4,5-tetrahydropyridine-2,6-dicarboxylate N-acetyltransferase, gene dapH (llmg_0291), UniProt A2RI05, EC 2.3.1.89
  (S)-2,3,4,5-tetrahydrodipicolinate + acetyl-CoA + H2O = L-2-acetamido-6-oxoheptanedioate + CoA [RHEA:13085]
  Function: Catalyzes the transfer of an acetyl group from acetyl-CoA to tetrahydrodipicolinate.
  Evidence for the pathway: by sequence model
Step 3 of 3: N-acetyldiaminopimelate deacetylase, gene llmg_0292, UniProt A2RI06, EC 3.5.1.47
  N-acetyl-(2S,6S)-2,6-diaminopimelate + H2O = (2S,6S)-2,6-diaminopimelate + acetate [RHEA:20405]
  Evidence for the pathway: by sequence model
